Text mining of the figure suggests these Homo sapiens genes: PTCH1, SMO, EVC, GLI2, GLI3, GLI1
Text mining of the figure suggests these Mus musculus genes: Ptch1, Smo, Evc, Gli2, Gli3, Gli1

Caption: The role of HH signaling in viral infections. HH pathway is dysregulated during infection with a variety of viruses, including hepatitis B virus (HBV), hepatitis C virus (HCV), Epstein-Barr virus (EBV), human papillomavirus (HPV), human immunodeficiency virus (HIV), human T-cell leukemia virus type I (HTLV-1), influenza A virus (IAV), Merkel cell polyomavirus (MCPyV), Zika virus (ZIKV), and Kaposi’s sarcoma-associated herpesvirus (KSHV). Most of these viruses induce pathological processes by regulating the expression, protein stability, and subcellular localization of GLI proteins and other components of HH signaling in HH-responding cells. In contrast, dysregulation of HH signaling is triggered in HH-producing cells by ZIKV and in both cells by HBV and HCV. In addition, HTLV-1 and HCV employ HH signaling to facilitate viral transcription and replication.
Paper: The Emerging Role of Hedgehog Signaling in Viral Infections. Yulin Zhou, et al. Front Microbiol. 2022;13:870316. PMC9023792, F2
Pathway figure: Emerging Role of Hedgehog Signaling in Viral Infections
